L-leucine biosynthesis in Buchnera aphidicola subsp. Uroleucon ambrosiae

Class: Amino-acid biosynthesis

Sub-pathway: L-leucine from 3-methyl-2-oxobutanoate
Step 1 of 4: 2-isopropylmalate synthase, gene leuA, UniProt Q9EVH0, EC 2.3.3.13
  3-methyl-2-oxobutanoate + acetyl-CoA + H2O = (2S)-2-isopropylmalate + CoA + H(+) [RHEA:21524]
  Cofactors: Mn(2+)
  Location: Cytoplasm
  Function: Catalyzes the condensation of the acetyl group of acetyl-CoA with 3-methyl-2-oxobutanoate (2-ketoisovalerate) to form 3-carboxy-3-hydroxy-4-methylpentanoate (2-isopropylmalate).
  Evidence for the pathway: by sequence model
Step 2 of 4: 3-isopropylmalate dehydratase large subunit, gene leuC, UniProt Q9EVG8, EC 4.2.1.33
  (2R,3S)-3-isopropylmalate = (2S)-2-isopropylmalate [RHEA:32287]
  Cofactors: [4Fe-4S] cluster
  Evidence for the pathway: by sequence model
Step 3 of 4: 3-isopropylmalate dehydrogenase, gene leuB, UniProt Q9EVG9, EC 1.1.1.85
  (2R,3S)-3-isopropylmalate + NAD(+) = 4-methyl-2-oxopentanoate + CO2 + NADH [RHEA:32271]
  Cofactors: Mg(2+), Mn(2+)
  Location: Cytoplasm
  Function: Catalyzes the oxidation of 3-carboxy-2-hydroxy-4-methylpentanoate (3-isopropylmalate) to 3-carboxy-4-methyl-2-oxopentanoate. The product decarboxylates to 4-methyl-2 oxopentanoate.
  Evidence for the pathway: by sequence model
